CXCR6 (chemokine (C-X-C motif) receptor 6)
Signalling relations curated in SPIKE. Organism: Homo sapiens.

Member of: Rhodopsin-gamma (family)
Upstream: CXCL16 activates (+) CXCR6 by physical interaction [Chandrasekar 2004, PMID 14625285]